Relations of Homo sapiens CXADRP1 in Comparative Toxicogenomics Database, through Pathway Commons

CXADRP1 is affected by 17beta-estradiol [PMID 20660070]; paracetamol [PMID 21420995]; progesterone [PMID 20660070].